Sim2: innate immunity interactions
Curated in InnateDB. Organism: Mus musculus.

ARNT interacts with Sim2 (physical association). two hybrid, PMID 9704006; anti bait coimmunoprecipitation, epithelial cell, embryonic kidney cell line, PMID 11782478
Sim2 interacts with EPO (physical association; EPO dna). chromatin immunoprecipitation assay, epithelial cell, embryonic kidney cell line, PMID 11782478